A mathematical model

Component membrane
  values: V = -80.6475 millivolt, Cm = 1 microF per cm2, Vmyo = 2.2826e-06 microlitre, VJSR = 1.2e-09 microlitre, VNSR = 2.098e-07 microlitre, Vss = 3.0734e-08 microlitre, Acap = 1.541e-05 cm2, Ko = 5400 micromolar, Nao = 140000 micromolar, Cao = 1000 micromolar, Clo = 132000 micromolar, Cli = 30000 micromolar, R = 8.314 joule per mole kelvin, T = 298 kelvin, F = 96.5 coulomb per millimole, stim_start = 20 millisecond, stim_end = 500000 millisecond, stim_period = 2000 millisecond, stim_duration = 0.5 millisecond, stim_amplitude = -80 picoA per picoF
  i_stim = {stim_amplitude if time >= stim_start and time <= stim_end and time - stim_start - floor((time - stim_start) / stim_period) * stim_period <= stim_duration; otherwise 0}
  d(V)/dtime = -(i_CaL + i_CaT + i_pCa + i_NaCa + i_Cab + i_Na + i_Nab + i_NaK + i_Kto_f + i_K1 + i_Ks + i_Kur + i_Kss + i_Kr + i_ClCa + i_stim)
Component calcium_concentration
  values: Cai = 0.2049 micromolar, Cass = 0.1867 micromolar, CaJSR = 705.542 micromolar, CaNSR = 703.306 micromolar, CMDN_tot = 25 micromolar, CSQN_tot = 15000 micromolar, Km_CMDN = 0.238 micromolar, Km_CSQN = 800 micromolar
  d(Cai)/dtime = Bi * (J_leak + J_xfer - (J_up + J_trpn))
  d(Cass)/dtime = Bss * (J_rel * VJSR / Vss - (J_xfer * Vmyo / Vss + (i_CaL + i_Cab + i_pCa + i_CaT - 2 * i_CaT) * Acap * Cm / (2 * Vss * F)))
  d(CaJSR)/dtime = BJSR * (J_xfer - J_rel)
  d(CaNSR)/dtime = (J_up - J_leak) * Vmyo / VNSR - J_tr * VJSR / VNSR
  Bi = (1 + CMDN_tot * Km_CMDN / (Km_CMDN + Cai)^2)^(-1)
  Bss = (1 + CMDN_tot * Km_CMDN / (Km_CMDN + Cass)^2)^(-1)
  BJSR = (1 + CSQN_tot * Km_CSQN / (Km_CSQN + CaJSR)^2)^(-1)
Component calcium_fluxes
  values: k_plus_htrpn = 0.00237 per micromolar millisecond, k_minus_htrpn = 3.2e-05 per millisecond, k_plus_ltrpn = 0.0327 per micromolar millisecond, k_minus_ltrpn = 0.0196 per millisecond, P_RyR = 2.8603e-14, v1 = 0.45 per millisecond, tau_tr = 20 millisecond, v2 = 2.088e-05 per millisecond, tau_xfer = 8 millisecond, v3 = 0.09 micromolar per millisecond, Km_up = 0.5 micromolar
  J_rel = v1 * (P_O1 + P_O2) * (CaJSR - Cass) * P_RyR
  J_tr = (CaNSR - CaJSR) / tau_tr
  J_xfer = (Cass - Cai) / tau_xfer
  J_leak = v2 * (CaNSR - Cai)
  J_up = v3 * Cai^2 / (Km_up^2 + Cai^2)
  J_trpn = k_plus_htrpn * Cai * (HTRPN_tot - HTRPN_Ca) + k_plus_ltrpn * Cai * (LTRPN_tot - LTRPN_Ca) - (k_minus_htrpn * HTRPN_Ca + k_minus_ltrpn * LTRPN_Ca)
  d(P_RyR)/dtime = (-0.04) * P_RyR - 0.1 * i_CaL / i_CaL_max * exp((-(V - 5)^2) / 648)
Component calcium_buffering
  values: LTRPN_tot = 35 micromolar, HTRPN_tot = 70 micromolar, LTRPN_Ca = 8.922 micromolar, HTRPN_Ca = 66.0407 micromolar
  d(LTRPN_Ca)/dtime = k_plus_ltrpn * Cai * (LTRPN_tot - LTRPN_Ca) - k_minus_ltrpn * LTRPN_Ca
  d(HTRPN_Ca)/dtime = k_plus_htrpn * Cai * (HTRPN_tot - HTRPN_Ca) - k_minus_htrpn * HTRPN_Ca
Component ryanodine_receptors
  values: P_O1 = 0.0011, P_O2 = 2.9799e-08, P_C2 = 0.1003, k_plus_a = 0.00608 micromolar4 per millisecond, k_minus_a = 0.07125 per millisecond, k_plus_b = 0.00405 micromolar3 per millisecond, k_minus_b = 0.965 per millisecond, k_plus_c = 0.009 per millisecond, k_minus_c = 0.0008 per millisecond, m = 3, n = 4
  d(P_O1)/dtime = k_plus_a * Cass^n * P_C1 + k_minus_b * P_O2 + k_minus_c * P_C2 - (k_minus_a * P_O1 + k_plus_b * Cass^m * P_O1 + k_plus_c * P_O1)
  P_C1 = 1 - (P_C2 + P_O1 + P_O2)
  d(P_O2)/dtime = k_plus_b * Cass^m * P_O1 - k_minus_b * P_O2
  d(P_C2)/dtime = k_plus_c * P_O1 - k_minus_c * P_C2
Component L_type_calcium_current
  values: i_CaL_max = 7 picoA per picoF, E_CaL = 63 millivolt, g_CaL = 0.19019 milliS per microF, O = 4.4776e-12, C2 = 0.00016996, C3 = 1.1754e-08, C4 = 6.1239e-10, I1 = 1.545e-09, I2 = 6.4226e-08, I3 = 6.5201e-07, Kpcb = 0.0005 per millisecond, Kpc_max = 0.23324 per millisecond, Kpc_half = 20 micromolar
  i_CaL = g_CaL * O * (V - E_CaL)
  d(O)/dtime = alpha * C4 + Kpcb * I1 + 0.001 * (alpha * I2 - Kpcf * O) - (4 * beta * O + gamma * O)
  C1 = 1 - (O + C2 + C2 + C3 + C4 + I1 + I2 + I3)
  d(C2)/dtime = 4 * alpha * C1 + 2 * beta * C3 - (beta * C2 + 3 * alpha * C2)
  d(C3)/dtime = 3 * alpha * C2 + 3 * beta * C4 - (2 * beta * C3 + 2 * alpha * C3)
  d(C4)/dtime = 2 * alpha * C3 + 4 * beta * O + 0.01 * (4 * Kpcb * beta * I1 - alpha * gamma * C4) + 0.002 * (4 * beta * I2 - Kpcf * C4) + 4 * beta * Kpcb * I3 - (3 * beta * C4 + alpha * C4 + 1 * gamma * Kpcf * C4)
  d(I1)/dtime = gamma * O + 0.001 * (alpha * I3 - Kpcf * I1) + 0.01 * (alpha * gamma * C4 - 4 * beta * Kpcf * I1) - Kpcb * I1
  d(I2)/dtime = 0.001 * (Kpcf * O - alpha * I2) + Kpcb * I3 + 0.002 * (Kpcf * C4 - 4 * beta * I2) - gamma * I2
  d(I3)/dtime = 0.001 * (Kpcf * I1 - alpha * I3) + gamma * I2 + 1 * gamma * Kpcf * C4 - (4 * beta * Kpcb * I3 + Kpcb * I3)
  alpha = 0.4 * exp((V + 12) / 10) * (1 + 0.7 * exp((-(V + 40)^2) / 10) - 0.75 * exp((-(V + 20)^2) / 400)) / (1 + 0.12 * exp((V + 12) / 10))
  beta = 0.05 * exp((-(V + 12)) / 13)
  gamma = Kpc_max * Cass / (Kpc_half + Cass)
  Kpcf = 13 * (1 - exp((-(V + 14.5)^2) / 100))
Component T_type_calcium_current
  values: E_CaT = 50 millivolt, g_CaT = 0.055 milliS per microF
  i_CaT = g_CaT * b * g * (V - E_CaT)
Component T_type_calcium_current_b_gate
  values: b = 0.0047
  b_infinity = 1 / (1 + exp((-(V + 48)) / 6.1))
  tau_b = 0.1 + 5.4 / (1 + exp((V + 100) / 6.6))
  d(b)/dtime = (b_infinity - b) / tau_b
Component T_type_calcium_current_g_gate
  values: g = 0.902
  g_infinity = 1 / (1 + exp((V + 66) / 6.6))
  tau_g = 8 + 32 / (1 + exp((V + 65) / 5))
  d(g)/dtime = (g_infinity - g) / tau_g
Component calcium_pump_current
  values: i_pCa_max = 0.2 picoA per picoF, Km_pCa = 0.5 micromolar
  i_pCa = i_pCa_max * Cai^2 / (Km_pCa^2 + Cai^2)
Component sodium_calcium_exchange_current
  values: k_NaCa = 907.68 picoA per picoF, K_mNa = 87500 micromolar, K_mCa = 1380 micromolar, k_sat = 0.1, eta = 0.35
  i_NaCa = k_NaCa * 1 / (K_mNa^3 + Nao^3) * 1 / (K_mCa + Cao) * 1 / (1 + k_sat * exp((eta - 1) * V * F / (R * T))) * (exp(eta * V * F / (R * T)) * Nai^3 * Cao - exp((eta - 1) * V * F / (R * T)) * Nao^3 * Cai)
Component calcium_background_current
  values: g_Cab = 0.00025 milliS per microF
  i_Cab = g_Cab * (V - E_CaN)
  E_CaN = R * T / (2 * F) * ln(Cao / Cai)
Component sodium_concentration
  values: Nai = 21747 micromolar
  d(Nai)/dtime = (-(i_Na + i_Nab + 3 * i_NaK + 3 * i_NaCa)) * Acap * Cm / (Vmyo * F)
Component fast_sodium_current
  values: g_Na = 10 milliS per microF
  i_Na = g_Na * m^3 * h * j * (V - E_Na)
  E_Na = R * T / F * ln(Nao / Nai)
Component fast_sodium_current_m_gate
  values: m = 0.0032
  alpha_m = 0.32 * (V + 47.13) / (1 - exp((-0.1) * (V + 47.13)))
  beta_m = 0.08 * exp((-V) / 11)
  d(m)/dtime = alpha_m - (alpha_m + beta_m) * m
Component fast_sodium_current_h_gate
  values: h = 0.9606
  alpha_h = {0.135 * exp((80 + V) / (-6.8)) if V < -40; otherwise 0}
  beta_h = {3.56 * exp(0.079 * V) + 310000 * exp(0.35 * V) if V < -40; otherwise 1 / (0.13 * (1 + exp((V + 10.66) / (-11.1))))}
  d(h)/dtime = alpha_h - (alpha_h + beta_h) * h
Component fast_sodium_current_j_gate
  values: j = 0.9744
  alpha_j = {(-(127140 * exp(0.2444 * V) + 3.474e-05 * exp((-0.04391) * V))) * (V + 37.78) / (1 + exp(0.311 * (V + 79.23))) if V < -40; otherwise 0}
  beta_j = {0.1212 * exp((-0.01052) * V) / (1 + exp((-0.1378) * (V + 40.14))) if V < -40; otherwise 0.3 * exp((-2.535e-07) * V) / (1 + exp((-0.1) * (V + 32)))}
  d(j)/dtime = alpha_j - (alpha_j + beta_j) * j
Component sodium_background_current
  values: g_Nab = 0.0026 milliS per microF
  i_Nab = g_Nab * (V - E_Na)
Component potassium_concentration
  values: Ki = 136450 micromolar
  d(Ki)/dtime = (-(i_Kto_f + i_K1 + i_Ks + i_Kss + i_Kur + i_Kr - 2 * i_NaK)) * Acap * Cm / (Vmyo * F)
Component fast_transient_outward_potassium_current
  values: g_Kto_f = 0.1017 milliS per microF, ato_f = 0.0032, ito_f = 0.753
  i_Kto_f = g_Kto_f * ato_f^6.5 * ito_f * (V - E_K)
  E_K = R * T / F * ln(Ko / Ki)
  d(ato_f)/dtime = alpha_a * (1 - ato_f) - beta_a * ato_f
  d(ito_f)/dtime = (ito_f_infinity - ito_f) / tau_ito_f
  ito_f_infinity = alpha_i / (alpha_i + beta_i)
  tau_ito_f = 1 / (0.000152 * exp((-(V + 13.5)) / 7) / (0.067083 * exp((-(V + 33.5)) / 7) + 1) + 0.00095 * exp((V + 33.5) / 7) / (0.051335 * exp((V + 33.5) / 7) + 1))
  alpha_a = 0.18064 * exp(0.03577 * (V + 30))
  beta_a = 0.3956 * exp((-0.06237) * (V + 30))
  alpha_i = 0.000152 * exp((-(V - 3.81)) / 15.75) / (0.0067083 * exp((-(V + 132.05)) / 15.75) + 1)
  beta_i = 0.00095 * exp((V + 132.05) / 15.75) / (0.051335 * exp((V + 132.05) / 15.75) + 1)
Component ultra_rapidly_activating_delayed_rectifier_potassium_current
  values: g_Kur = 0.0048 milliS per microF, aur = 0.00052471, iur = 0.9866
  i_Kur = g_Kur * aur * iur * (V - E_K)
  d(aur)/dtime = (ass - aur) / tau_aur
  d(iur)/dtime = (iss - iur) / tau_iur
  ass = 1 / (1 + exp((-(V + 22.5)) / 7.7))
  tau_aur = 0.493 * exp((-0.0629) * V) + 2.058
  iss = 1 / (1 + exp((V + 45.2) / 5.7))
  tau_iur = 1200 - 170 / (1 + exp((V + 45.2) / 5.7))
Component non_inactivating_steady_state_potassium_current
  values: g_Kss = 0.015 milliS per microF, aKss = 0.85
  i_Kss = g_Kss * aKss * (V - E_K)
  d(aKss)/dtime = (ass - aKss) / tau_Kss
  tau_Kss = 39.3 * exp((-0.0862) * V) + 13.17
Component time_independent_potassium_current
  values: g_K1 = 0.235 milliS per microF
  i_K1 = g_K1 * Ko / (Ko + 210) * (V - E_K) / (1 + exp(0.0896 * (V - E_K)))
Component slow_delayed_rectifier_potassium_current
  values: g_Ks = 0.046 milliS per microF, nKs = 0.0026
  i_Ks = g_Ks * nKs^2 * (V - E_K)
  d(nKs)/dtime = alpha_n * (1 - nKs) - beta_n * nKs
  alpha_n = 4.81333e-06 * (V + 26.5) / (1 - exp((-0.128) * (V + 26.5)))
  beta_n = 9.53333e-05 * exp((-0.038) * (V + 26.5))
Component rapid_delayed_rectifier_potassium_current
  values: g_Kr = 1.17 milliS per microF, O_K = 0.0021, C_K1 = 0.0011, C_K2 = 0.00083641, I_K = 0.00043522, kb = 0.036778 per millisecond, kf = 0.023761 per millisecond
  i_Kr = g_Kr * O_K * (V - E_K)
  C_K0 = 1 - (C_K1 + C_K2 + O_K + I_K)
  d(C_K2)/dtime = kf * C_K1 + beta_a1 * O_K - (kb * C_K2 + alpha_a1 * C_K2)
  d(C_K1)/dtime = alpha_a0 * C_K0 + kb * C_K2 - (beta_a0 * C_K1 + kf * C_K1)
  d(O_K)/dtime = alpha_a1 * C_K2 + beta_i * I_K - (beta_a1 * O_K + alpha_i * O_K)
  d(I_K)/dtime = alpha_i * O_K - beta_i * I_K
  alpha_a0 = 0.022348 * exp(0.01176 * V)
  beta_a0 = 0.047002 * exp((-0.0631) * V)
  alpha_a1 = 0.013733 * exp(0.038198 * V)
  beta_a1 = 6.89e-05 * exp((-0.04178) * V)
  alpha_i = 0.090821 * exp(0.023391 * (V + 5))
  beta_i = 0.006497 * exp((-0.03268) * (V + 5))
Component sodium_potassium_pump_current
  values: i_NaK_max = 0.88 picoA per picoF, Km_Nai = 21000 micromolar, Km_Ko = 1500 micromolar
  i_NaK = i_NaK_max * f_NaK * 1 / (1 + (Km_Nai / Nai)^1.5) * Ko / (Ko + Km_Ko)
  f_NaK = 1 / (1 + 0.1245 * exp((-0.1) * V * F / (R * T)) + 0.0365 * sigma * exp((-V) * F / (R * T)))
  sigma = 1 / 7 * (exp(Nao / 67300) - 1)
Component calcium_activated_chloride_current
  values: P_ClCa = 2.74e-07 cm per second, Km_Cl = 4 micromolar, n_ClCa = 3
  f_ClCa = (Cass / (Km_Cl + Cass))^n_ClCa
  i_ClCa = 1 * P_ClCa * f_ClCa * V * F^2 / (R * T) * (Clo * exp(V * F / (R * T)) - Cli) / (exp(V * F / (R * T)) - 1)

This is Mathematical model of the neonatal mouse ventricular action potential (CellML model, repository Chaste/cellml).

Publication: PMID 18408122

This CellML model is known to run in OpenCell and COR to recreate the published results. The units have been checked and are consistent.
ABSTRACT: Therapies for heart disease are based largely on our understanding of the adult myocardium. The dramatic differences in action potential (AP) shape between neonatal and adult cardiac myocytes, however, indicate that a different set of molecular interactions in neonatal myocytes necessitates different treatment for newborns. Computational modeling is useful for synthesizing data to determine how interactions between components lead to systems-level behavior, but this technique has not been used extensively to study neonatal heart cell function. We created a mathematical model of the neonatal (day 1) mouse myocyte by modifying, on the basis of experimental data, the densities and/or formulations of ion transport mechanisms in an adult cell model. The new model reproduces the characteristic AP shape of neonatal cells, with a brief plateau phase and longer duration than the adult (action potential duration at 80% repolarization = 60.1 vs. 12.6 ms). The simulation results are consistent with experimental data, including 1) decreased density and altered inactivation of transient outward K+ currents, 2) increased delayed rectifier K+ currents, 3) Ca2+ entry through T-type as well as L-type Ca2+ channels, 4) increased Ca2+ influx through Na+/Ca2+ exchange, and 5) Ca2+ transients resulting from transmembrane Ca2+ entry rather than release from the sarcoplasmic reticulum (SR). Simulations performed with the model generated novel predictions, including increased SR Ca2+ leak and elevated intracellular Na+ concentration in neonatal compared with adult myocytes. This new model can therefore be used for testing hypotheses and obtaining a better quantitative understanding of differences between neonatal and adult physiology.
The original paper reference is cited below:
Mathematical model of the neonatal mouse ventricular action potential, Linda J. Wang and Eric A. Sobie, 2008,American Journal of Physiology: Heart and Circulatory Physiology, 294, H2565-H2575. PubMed ID: 18408122